1-deoxy-D-xylulose 5-phosphate biosynthesis: steps and enzymes across species

Class: Metabolic intermediate biosynthesis. Curated in 512 organisms.

Members:
- 1-methylthio-D-xylulose 5-phosphate methylsulfurylase (EC 2.8.4.6), 1 protein: S-methyl-1-thio-D-xylulose 5-phosphate + glutathione = S-(methylsulfanyl)glutathione + 1-deoxy-D-xylulose 5-phosphate; S-(methylsulfanyl)glutathione + AH2 = methanethiol + glutathione + A
- 5-methylthioribulose-1-phosphate isomerase (EC 5.3.3.23), 1 protein: 5-(methylsulfanyl)-D-ribulose 1-phosphate = S-methyl-1-thio-D-xylulose 5-phosphate; 5-(methylsulfanyl)-D-ribulose 1-phosphate = 1-(methylsulfanyl)ribulose 5-phosphate

Sub-pathway: 1-deoxy-D-xylulose 5-phosphate from D-glyceraldehyde 3-phosphate and pyruvate
Step 1 of 1:
- 1-deoxy-D-xylulose-5-phosphate synthase (EC 2.2.1.7), 498 proteins: D-glyceraldehyde 3-phosphate + pyruvate + H(+) = 1-deoxy-D-xylulose 5-phosphate + CO2
- 1-deoxy-D-xylulose-5-phosphate synthase 1 (EC 2.2.1.7), 10 proteins: D-glyceraldehyde 3-phosphate + pyruvate + H(+) = 1-deoxy-D-xylulose 5-phosphate + CO2
- 1-deoxy-D-xylulose-5-phosphate synthase 2 (EC 2.2.1.7), 10 proteins: D-glyceraldehyde 3-phosphate + pyruvate + H(+) = 1-deoxy-D-xylulose 5-phosphate + CO2
- 1-deoxy-D-xylulose-5-phosphate synthase 1, chloroplastic (EC 2.2.1.7), 2 proteins: D-glyceraldehyde 3-phosphate + pyruvate + H(+) = 1-deoxy-D-xylulose 5-phosphate + CO2
- 1-deoxy-D-xylulose-5-phosphate synthase 2, chloroplastic (EC 2.2.1.7), 1 protein: D-glyceraldehyde 3-phosphate + pyruvate + H(+) = 1-deoxy-D-xylulose 5-phosphate + CO2
- Probable 1-deoxy-D-xylulose-5-phosphate synthase 2, chloroplastic (EC 2.2.1.7), 1 protein: D-glyceraldehyde 3-phosphate + pyruvate + H(+) = 1-deoxy-D-xylulose 5-phosphate + CO2
- 1-deoxy-D-xylulose-5-phosphate synthase, chloroplastic (EC 2.2.1.7), 1 protein: D-glyceraldehyde 3-phosphate + pyruvate + H(+) = 1-deoxy-D-xylulose 5-phosphate + CO2
- Probable 1-deoxy-D-xylulose-5-phosphate synthase, chloroplastic (EC 2.2.1.7), 1 protein: D-glyceraldehyde 3-phosphate + pyruvate + H(+) = 1-deoxy-D-xylulose 5-phosphate + CO2
